JAK/STAT System
Insights into the role of the JAK/STAT signaling pathway in graft-versus-host disease. Ramzi Abboud, et al. Ther Adv Hematol. 2020;11:2040620720914489. PMC7268158, F1

The JAK/STAT System. The JAK/STAT system is downstream of over 50 cytokine receptors. JAKs phosphorylate STATs, which then dimerize and translocate to the nucleus where they regulate gene transcription. Promiscuity and redundancy exists at multiple levels, including promiscuity of cytokine receptors and DNA STAT binding domains and overlap at the STAT phosphorylation level. Blockade of individual signaling elements may therefore have incomplete effects. Illustration courtesy of Alessandro Baliani © (2019).EPO, erythropoietin; GM-CSF, Granulocyte-macrophage colony-stimulating factor; IFNα/β, interferon alpha/beta; IFNγ, interferon gamma; IL, interleukin; JAK, Janus kinases; MPL, myeloproliferative leukemia virus oncogene; STAT, signal transducers and activation of transcription.

Possible Homo sapiens genes, matched automatically to the figure's text: IL4, IL13, EPO, IFNG, MPL, TYK2, STAT4, JAK2
